Trehalose degradation in Escherichia coli O45:K1 (strain S88 / ExPEC)

Class: Glycan degradation

Sub-pathway: D-glucose from alpha,alpha-trehalose
Step 1 of 1: Cytoplasmic trehalase, gene treF (ECS88_3932), UniProt B7MEM1, EC 3.2.1.28
  alpha,alpha-trehalose + H2O = alpha-D-glucose + beta-D-glucose [RHEA:32675]
  Location: Cytoplasm
  Function: Hydrolyzes trehalose to glucose. Could be involved, in cells returning to low osmolarity conditions, in the utilization of the accumulated cytoplasmic trehalose, which was synthesized in response to high osmolarity.
  Evidence for the pathway: by sequence model
